EC 2.3.1.336: atrochrysone-2-carbonyl-[acyl-carrier protein] synthase

Class: Transferases (EC 2.-.-.-) > Acyltransferases (EC 2.3.-.-) > Transferring groups other than amino-acyl groups (EC 2.3.1.-)
Reaction catalysed:
- holo-[ACP] + 8 malonyl-CoA + 8 H(+) = (3R)-atrochrysone 2-carbonyl-[ACP] + 8 CO2 + 8 CoA + 2 H2O
Rhea reactions: holo-[ACP] + 8 malonyl-CoA + 8 H(+) = (3R)-atrochrysone 2-carbonyl-[ACP] + 8 CO2 + 8 CoA + 2 H2O (RHEA:64232)
Comments:
- The enzyme, a non-reducing iterative type I polyketide synthase, has been isolated from the molds Aspergillus terreus and A. fumigatus and the mushrooms Calonarius odorifer and C. rufo-olivaceus.
- In some, but not all, cases the enzyme also contains a thioesterase domain and releases free atrochrysone-2-carboxylate (cf. EC 3.1.2.34).
- Some of the enzymes also have the activity of EC 2.3.1.335.
